Irani2015 - Genome-scale metabolic model of P.pastoris N-glycosylation (BioModels BIOMD0000001096): Methanol metabolism
Organism: Komagataella pastoris
9 reactions and 15 genes.

1. ferrocytochrome-c:hydrogen-peroxide oxidoreductase
   2 Ferrocytochrome c_C42H44FeN8O8S2R4 + H2O2_H2O2 => 2 Ferricytochrome c_C42H44FeN8O8S2R4 + 2 H2O_H2O  (mitochondrion)
   Genes: (PAS_chr2-2_0127) or (PAS_chr2-1_0115)

2. superoxide:superoxide oxidoreductase
   H2O2_H2O2 => 2 H+_H + Oxygen_O2  (cytosol)
   Genes: (PAS_chr4_0786) or (PAS_chr1-1_0275)

3. S-(hydroxymethyl)glutathione dehydrogenase
   NAD+_C21H27N7O14P2 + S-(Hydroxymethyl)glutathione_C11H19N3O7S => NADH_C21H29N7O14P2 + H+_H + S-Formylglutathione_C11H17N3O7S  (cytosol)
   Genes: PAS_chr3_1028

4. S-Formylglutathione hydrolase
   H2O_H2O + S-Formylglutathione_C11H17N3O7S <=> Formate_CH2O2 + Glutathione_C10H17N3O6S  (cytosol)
   Genes: PAS_chr3_0867

5. S-(hydroxymethyl)glutathione synthase
   Glutathione_C10H17N3O6S + Formaldehyde_CH2O => S-(Hydroxymethyl)glutathione_C11H19N3O7S  (cytosol)
   Genes: PAS_chr2-1_0313

6. Methanol:oxygen oxidereductase
   Oxygen_O2 + Methanol_CH4O => H2O2_H2O2 + Formaldehyde_CH2O  (peroxisome)
   Genes: (PAS_chr4_0821) or (PAS_chr4_0152)

7. hydrogen-peroxide:hydrogen-peroxide oxidoreductase
   2 H2O2_H2O2 => 2 H2O_H2O  (peroxisome)
   Genes: PAS_chr2-2_0131

8. superoxide:superoxide oxidoreductase
   H2O2_H2O2 => 2 H+_H + Oxygen_O2  (peroxisome)
   Genes: (PAS_chr2-1_0230) or (PAS_chr1-4_0071) or (PAS_chr4_0788) or (PAS_chr1-1_0275)

9. D-Xylulose-5-phosphate:formaldehyde glycolaldehydetransferase
   Formaldehyde_CH2O + D-Xylulose 5-phosphate_C5H11O8P => D-Glyceraldehyde 3-phosphate_C3H7O6P + Glycerone_C3H6O3  (peroxisome)
   Genes: (PAS_chr3_0832) or (PAS_chr3_0834)

Genes: PAS_chr3_1028, PAS_chr4_0821, PAS_chr4_0152, PAS_chr2-2_0127, PAS_chr2-1_0115, PAS_chr2-2_0131, PAS_chr2-1_0230, PAS_chr1-4_0071, PAS_chr4_0788, PAS_chr1-1_0275, PAS_chr3_0832, PAS_chr3_0834, PAS_chr3_0867, PAS_chr2-1_0313, PAS_chr4_0786